Relations of Homo sapiens PRKAG2-AS1 in Comparative Toxicogenomics Database, through Pathway Commons
Pathway Commons computed the links between genes from records about chemicals. Many just mean that two genes share a chemical or a treatment in the cited papers.

PRKAG2-AS1 has its expression controlled by NOG [PMID 27188386].
PRKAG2-AS1 is affected by 17beta-estradiol [PMID 25321415]; cadmium dichloride [PMID 26472689]; carbamazepine [PMID 25979313]; cyclosporin A [PMID 27989131]; dorsomorphin [PMID 27188386]; entinostat [PMID 26272509, 27188386]; phenylmercury acetate [PMID 26272509, 27188386]; propofol [PMID 35238236]; thimerosal [PMID 27188386]; valproic acid [PMID 25979313, 29154799].